MNXR183144: reaction in the MetaNetX namespace

Reaction: Ceramide + nLc4 = a neolactoside IV(3)-alpha-NeuGc-nLc4Cer(d18:1(4E)) + H2O
Not balanced or not checked.
Compounds:
- Ceramide (MNXM1105911; seedM:cpd00167), C19H36NO3*, charge 0, SMILES [*]C(=O)N[C@@H](CO)[C@H](O)/C=C/CCCCCCCCCCCCC
- nLc4 (MNXM726565; seedM:cpd21651)
- a neolactoside IV(3)-alpha-NeuGc-nLc4Cer(d18:1(4E)) (MNXM41565; chebi:144603), C56H95N3O32*, charge -1, SMILES [*]C(=O)N[C@@H](CO[C@@H]1O[C@H](CO)[C@@H](O[C@@H]2O[C@H](CO)[C@H](O)[C@H](O[C@@H]3O[C@H](CO)[C@@H](O[C@@H]4O[C@H](CO)[C@H](O)[C@H](O[C@]5(C(=O)[O-])C[C@H](O)[C@@H](NC(=O)CO)[C@H]([C@H](O)[C@H](O)CO)O5)[C@H]4O)[C@H](O)[C@H]3NC(C)=O)[C@H]2O)[C@H](O)[C@H]1O)[C@H](O)/C=C/CCCCCCCCCCCCC
- H2O (WATER; mnx:WATER), H2O, charge 0, SMILES [H]O[H]

The same reaction in each source database:
- ModelSEED rxn39680: H2O + 3'-LM1-NeuGc = Ceramide + nLc4
